P. gingivalis Kdo2-lipid A (3'-deacylated, 4'-dephosphorylated) (cpd46226) in ModelSEED biochemistry

formula C94H169N2O33P, charge -4, mass 1886.336; SMILES CCCCCCCCCCCCCCCC(=O)O[C@H](CCCCCCCCCCCC(C)C)CC(=O)N[C@H]1[C@H](OC[C@H]2O[C@H](OP(=O)([O-])[O-])[C@H](NC(=O)C[C@H](O)CCCCCCCCCCCC(C)C)[C@@H](OC(=O)C[C@H](O)CCCCCCCCCCCCC)[C@@H]2O)O[C@H](CO[C@]2(C(=O)[O-])C[C@@H](O[C@]3(C(=O)[O-])C[C@@H](O)[C@@H](O)[C@@H]([C@H](O)CO)O3)[C@@H](O)[C@@H]([C@H](O)CO)O2)[C@@H](O)[C@@H]1O; InChIKey NJDKACIMLGQWOR-DBCDQXIUSA-J

Synonyms: P. gingivalis Kdo2-lipid A (3'-deacylated, 1-phosphorylated); P. gingivalis Kdo2-lipid A (tetra-acylated, 1449 form)

MetaCyc CPD-24243

Formed in:
- H2O + P. gingivalis Kdo2-lipid A (penta-acylated, 4'-dephosphorylated) => H+ + P. gingivalis Kdo2-lipid A (3'-deacylated, 4'-dephosphorylated) + (3R)-3-hydroxy-13-methyltetradecanoate (rxn59048)
Consumed in:
- H2O + P. gingivalis Kdo2-lipid A (3'-deacylated, 4'-dephosphorylated) => Phosphate + P. gingivalis Kdo2-lipid A (3'-deacylated, non-phosphorylated) (rxn59504)